Relations of Homo sapiens CORO7 in Comparative Toxicogenomics Database, through Pathway Commons
Gene-to-gene relations here were derived automatically, often by joining two papers through a shared chemical. They need not mean that one gene acts on the other.

CORO7 has its expression controlled by NOG [PMID 27188386].
CORO7 has its state changed by OGA.
CORO7 is affected by 2,2',4,4'-Tetrabromodiphenyl ether [PMID 31675489]; 2,4,6-tribromophenol [PMID 31675489]; 2,4-dibromophenyl 2,4,6-tribromophenyl ether [PMID 31675489]; 3,3',5,5'-tetrabromobisphenol A [PMID 31675489]; 4,4'-sulfonyldiphenol [PMID 31601247]; Aflatoxin B2 alpha [PMID 30157460]; Arsenic [PMID 25304211]; CGP 52608 [PMID 28238834]; Cuprizon [PMID 34122009]; FR900359 [PMID 37730182]; acrolein [PMID 32699268]; aflatoxin B1 [PMID 30157460]; alpha-pinene [PMID 32699268]; benzatropine [PMID 34122009]; benzo[a]pyrene [PMID 27901495, 30157460]; benzo[e]pyrene [PMID 30157460]; bisphenol A [PMID 31601247, 31675489, 32145629]; cisplatin [PMID 27392435]; cyclosporin A [PMID 25562108]; diallyl trisulfide [PMID 34995734]; dorsomorphin [PMID 27188386]; enzyme inhibitor [PMID 23301498]; methapyrilene [PMID 30157460]; ozone [PMID 32699268, 35430440]; sunitinib [PMID 31533062].
CORO7 is affected by urethane [PMID 28818685]; valproic acid [PMID 29154799]; volatile organic compound [PMID 32699268]; vorinostat [PMID 27188386].
CORO7 is in a complex with RORA.